MNXR100583: Hexadecanoate transport via proton symport

Reaction: PMF [side 1] + hexadecanoate [side 1] = PMF [side 2] + hexadecanoate [side 2]
Mass and charge balanced. Transport between compartments.
Compounds:
- PMF (MNXM01; mnx:PMF), H, charge 1, SMILES [H+]
- hexadecanoate (MNXM108; chebi:7896), C16H31O2, charge -1, SMILES CCCCCCCCCCCCCCCC(=O)[O-]

The same reaction in each source database:
- BiGG HDCAt2 (Hexadecanoate transport via proton symport): H+ [cytosol] + Hexadecanoate (n-C16:0) [cytosol] = H+ [extracellular] + Hexadecanoate (n-C16:0) [extracellular]
- BiGG HDCAt2pp (Hexadecanoate transport via proton symport): H+ [cytosol] + Hexadecanoate (n-C16:0) [cytosol] = H+ [periplasm] + Hexadecanoate (n-C16:0) [periplasm]
- ModelSEED rxn10162 (Hexadecanoate transport via proton symport; HDCAt2): H+ [outside] + Palmitate [outside] = H+ [inside] + Palmitate [inside]
- VMH HDCAt2: h [extracellular] + Hexadecanoate (n-C16:0) [extracellular] => h [cytosol] + Hexadecanoate (n-C16:0) [cytosol]
- VMH HDCAt2pp: h [periplasm] + Hexadecanoate (n-C16:0) [periplasm] => h [cytosol] + Hexadecanoate (n-C16:0) [cytosol]
